Reaction: L-selenocysteine selenide-lyase (L-alanine-forming)
KEGG reaction R03599

## Equation
L-Selenocysteine + Reduced acceptor <=> Hydrogen selenide + L-Alanine + Acceptor

## Compounds
- Acceptor (C00028)
- Reduced acceptor (C00030)
- L-Alanine (C00041, C3H7NO2)
- Hydrogen selenide (C01528, H2Se)
- L-Selenocysteine (C05688, C3H7NO2Se)

## Substrate-product pairs
- L-Alanine / L-Selenocysteine (RC00961)

## Pathways
- Selenocompound metabolism (map00450)
- Metabolic pathways (map01100)

## Enzymes
- selenocysteine lyase (EC 4.4.1.16)

## Orthologs
- selenocysteine lyase (SCLY, K01763): human SCLY
- cysteine desulfurase / selenocysteine lyase (sufS, K11717): Arabidopsis CPNIFS; E. coli sufS

## Cross-references
- RHEA: 11635
